Organism: Trichoderma arundinaceum

Member: Trichothecene C-4 hydroxylase, gene TRI11, UniProt G0KYA9, EC 1.-.-.-
  Cofactors: heme
  Location: Membrane; Single-pass membrane protein
  Function: Trichothecene C-4 hydroxylase; part of the gene cluster that mediates the production of the antimicrobial trichothecene harzianum A (HA) that plays a role in Botrytis cinerea antagonistic activity and plant defense priming (PubMed:21642405). The biosynthesis of harzianum A begins with the cyclization of farnesyl diphosphate to trichodiene and is catalyzed by the trichodiene synthase TRI5 (PubMed:21642405). Trichodiene undergoes a series of oxygenations catalyzed by the cytochrome P450 monooxygenase TRI4. TRI4 controls the addition of 3 oxygens at C-2, C-11, and the C-12, C-13-epoxide to form the intermediate isotrichodiol (PubMed:21642405). Isotrichodiol then undergoes a non-enzymatic isomerization and cyclization to form 12,13-epoxytrichothec-9-ene (EPT) which is further converted to trichodermol by the cytochrome P450 monooxygenase TRI11 via C-4 hydroxylation (PubMed:21642405). The last step of HA synthesis is esterification of an octatriendioyl moiety to the C-4 oxygen of trichodermol. The octatriendioyl moiety is probably produced by the polyketide synthase TRI17 and the esterification performed by the trichothecene O-acetyltransferase TRI3 (Probable).
  Evidence for the pathway: experimental (PMID:21642405)
Member: Trichothecene O-acetyltransferase TRI3, gene TRI3, UniProt G0KYB1, EC 2.3.2.-
  Function: Trichothecene O-acetyltransferase; part of the gene cluster that mediates the production of the antimicrobial trichothecene harzianum A (HA) that plays a role in Botrytis cinerea antagonistic activity and plant defense priming (PubMed:21642405). The biosynthesis of harzianum A begins with the cyclization of farnesyl diphosphate to trichodiene and is catalyzed by the trichodiene synthase TRI5 (PubMed:21642405). Trichodiene undergoes a series of oxygenations catalyzed by the cytochrome P450 monooxygenase TRI4. TRI4 controls the addition of 3 oxygens at C-2, C-11, and the C-12, C-13-epoxide to form the intermediate isotrichodiol (PubMed:21642405). Isotrichodiol then undergoes a non-enzymatic isomerization and cyclization to form 12,13-epoxytrichothec-9-ene (EPT) which is further converted to trichodermol by the cytochrome P450 monooxygenase TRI11 via C-4 hydroxylation (PubMed:21642405). The last step of HA synthesis is esterification of an octatriendioyl moiety to the C-4 oxygen of trichodermol. The octatriendioyl moiety is probably produced by the polyketide synthase TRI17 and the esterification performed by the trichothecene O-acetyltransferase TRI3 (Probable).
  Evidence for the pathway: curator inference (PMID:21642405)
Member: Cytochrome P450 monooxygenase TRI4, gene TRI4, UniProt G0KYB2, EC 1.-.-.-
  Cofactors: heme
  Location: Membrane; Single-pass membrane protein
  Function: Cytochrome P450 monooxygenase; part of the gene cluster that mediates the production of the antimicrobial trichothecene harzianum A (HA) that plays a role in Botrytis cinerea antagonistic activity and plant defense priming (PubMed:21642405, PubMed:29623313). The biosynthesis of harzianum A begins with the cyclization of farnesyl diphosphate to trichodiene and is catalyzed by the trichodiene synthase TRI5 (PubMed:21642405). Trichodiene undergoes a series of oxygenations catalyzed by the cytochrome P450 monooxygenase TRI4. TRI4 controls the addition of 3 oxygens at C-2, C-11, and the C-12, C-13-epoxide to form the intermediate isotrichodiol (PubMed:21642405). Isotrichodiol then undergoes a non-enzymatic isomerization and cyclization to form 12,13-epoxytrichothec-9-ene (EPT) which is further converted to trichodermol by the cytochrome P450 monooxygenase TRI11 via C-4 hydroxylation (PubMed:21642405). The last step of HA synthesis is esterification of an octatriendioyl moiety to the C-4 oxygen of trichodermol. The octatriendioyl moiety is probably produced by the polyketide synthase TRI17 and the esterification performed by the trichothecene O-acetyltransferase TRI3 (Probable).
  Evidence for the pathway: experimental (PMID:21642405)
Member: Trichodiene synthase, gene TRI5, UniProt G0LES5, EC 4.2.3.6
  (2E,6E)-farnesyl diphosphate = trichodiene + diphosphate [RHEA:12052] PMID:21642405
  Cofactors: Mg(2+), Mn(2+)
  Evidence for the pathway: experimental (PMID:21642405)

Pathway: trichothecene biosynthesis (sesquiterpene biosynthesis) in Trichoderma arundinaceum.
